Relations of Homo sapiens CYP21A2 in HumanCyc, through Pathway Commons
These relations were computed from reaction records, so a cited paper may support only one of the underlying steps.

CYP21A2 catalyses a step that follows the step catalysed by CYP17A1 [PMID 1864962, 3038528, 3487786, 7893148, 10406467, 16541276 and 3 more]; HSD17B2 [PMID 1864962, 11940569]; HSD3B1 [PMID 1496017, 1864962, 1944309, 2243100, 2770297, 3038528 and 6 more]; HSD3B2 [PMID 1496017, 1864962, 1944309, 2243100, 2770297, 3038528 and 11 more].
CYP21A2 controls consumption of 17alpha-hydroxyprogesterone [PMID 1864962, 3038528, 3487786, 16541276, 18381579, 18381580 and 1 more]; progesterone [PMID 1496017, 1864962, 3038528, 3267225, 3487786, 8518786 and 7 more].
CYP21A2 controls production of 11-deoxycorticosterone [PMID 1864962, 3038528, 3487786, 16541276, 17194026, 18381579 and 1 more]; 11-deoxycortisol [PMID 1864962, 3038528, 3487786, 16541276, 18381579, 18381580].